Organism: Mycobacterium ulcerans (strain Agy99)

Sub-pathway: (S)-dihydroorotate from bicarbonate
Step 2 of 3: Aspartate carbamoyltransferase catalytic subunit, gene pyrB (MUL_1780), UniProt A0PPI8, EC 2.1.3.2
  carbamoyl phosphate + L-aspartate = N-carbamoyl-L-aspartate + phosphate + H(+) [RHEA:20013]
  Function: Catalyzes the condensation of carbamoyl phosphate and aspartate to form carbamoyl aspartate and inorganic phosphate, the committed step in the de novo pyrimidine nucleotide biosynthesis pathway.
  Evidence for the pathway: by sequence model

Sub-pathway: orotate from (S)-dihydroorotate (quinone route)
Step 1 of 1: Dihydroorotate dehydrogenase (quinone), gene pyrD (MUL_2370), UniProt A0PQW5, EC 1.3.5.2
  (S)-dihydroorotate + a quinone = orotate + a quinol [RHEA:30187]
  Cofactors: FMN
  Location: Cell membrane; Peripheral membrane protein
  Function: Catalyzes the conversion of dihydroorotate to orotate with quinone as electron acceptor.
  Evidence for the pathway: by sequence model

Sub-pathway: UMP from orotate
Step 2 of 2: Orotidine 5'-phosphate decarboxylase, gene pyrF (MUL_1785), UniProt A0PPJ3, EC 4.1.1.23
  orotidine 5'-phosphate + H(+) = UMP + CO2 [RHEA:11596]
  Evidence for the pathway: by sequence model

Pathway: UMP biosynthesis via de novo pathway (pyrimidine metabolism) in Mycobacterium ulcerans (strain Agy99).
